erythraline
organism not stated, Comparative Toxicogenomics Database, MeSH C586471

Erythraline binds to protein:
- ACHE (PMID 34532215)
